RHEA:58032: germacra-1(10),4,11(13)-trien-12-oate + reduced [NADPH--hemoprotein reductase] + O2 = 8alpha-hydroxygermacra-1(10),4,11(13)-trien-12-oate + oxidized [NADPH--hemoprotein reductase] + H2O + H(+)

Left side:
- germacra-1(10),4,11(13)-trien-12-oate: CHEBI:61301; formula C15H21O2, charge -1; SMILES C=C(C(=O)[O-])[C@H]1C/C=C(\C)CC/C=C(\C)CC1
- reduced [NADPH--hemoprotein reductase]: GENERIC:11964; reactive part FMNH2 (CHEBI:57618)
- O2 [dioxygen]: CHEBI:15379; formula O2, charge 0; SMILES O=O
Right side:
- 8alpha-hydroxygermacra-1(10),4,11(13)-trien-12-oate [8α-hydroxygermacra-1(10),4,11(13)-trien-12-oate]: CHEBI:142490; formula C15H21O3, charge -1; SMILES C=C(C(=O)[O-])[C@H]1C/C=C(\C)CC/C=C(\C)C[C@@H]1O
- oxidized [NADPH--hemoprotein reductase]: GENERIC:11965; reactive part FMN (CHEBI:58210)
- H2O [water]: CHEBI:15377; formula H2O, charge 0; SMILES O
- H(+) [hydron]: CHEBI:15378; formula H, charge 1; SMILES [H+]
Reaction SMILES (left to right): C=C(C(=O)[O-])[C@H]1C/C=C(\C)CC/C=C(\C)CC1.CC1=C(C)C=C2C(=C1)NC1=C(NC(=O)NC1=O)N2C[C@H](O)[C@H](O)[C@H](O)COP(=O)([O-])[O-].O=O>>C=C(C(=O)[O-])[C@H]1C/C=C(\C)CC/C=C(\C)C[C@@H]1O.CC1=C(C)C=C2C(=C1)/N=C1/C(=O)[N-]C(=O)N=C1N2C[C@H](O)[C@H](O)[C@H](O)COP(=O)([O-])[O-].[H]O[H].[H+]
Status: approved, chemically balanced.
Cross-references: MetaCyc RXN-20049
Comment: RHEA:58032 part of RHEA:57968

Enzymes curated in Swiss-Prot (1 proteins, 1 organisms):
- Inula hupehensis (Inula helianthus-aquatilis subsp. hupehensis): CYP71BL6, Germacrene A acid 8-beta-hydroxylase (A0A2H4DGV8; physiological direction left-to-right; experimental; PMID:29086444)

Literature: PMID:29086444
